Participants:
- progoitrin [(Z)-progoitrin(1−)]: CHEBI:183096; formula C11H18NO10S2, charge -1; SMILES C=C[C@H](O)C/C(=N/OS(=O)(=O)[O-])S[C@@H]1O[C@H](CO)[C@@H](O)[C@H](O)[C@H]1O
- H2O [water]: CHEBI:15377; formula H2O, charge 0; SMILES O
- (Z)-(2R)-2-hydroxy-3-butenyl-N-(sulfonatooxy)methanimidothioate: CHEBI:183097; formula C5H7NO5S2, charge -2; SMILES C=C[C@H](O)C/C([S-])=N/OS(=O)(=O)[O-]
- D-glucose [D-glucopyranose]: CHEBI:4167; formula C6H12O6, charge 0; SMILES OC[C@H]1OC(O)[C@H](O)[C@@H](O)[C@@H]1O
- H(+) [hydron]: CHEBI:15378; formula H, charge 1; SMILES [H+]
Reaction SMILES (left to right): C=C[C@H](O)C/C(=N/OS(=O)(=O)[O-])S[C@@H]1O[C@H](CO)[C@@H](O)[C@H](O)[C@H]1O.[H]O[H]>>C=C[C@H](O)C/C([S-])=N/OS(=O)(=O)[O-].OC[C@H]1OC(O)[C@H](O)[C@@H](O)[C@@H]1O.[H+]
Status: approved, chemically balanced.

Literature: PMID:11752388

These participants make up RHEA:69256: progoitrin + H2O = (Z)-(2R)-2-hydroxy-3-butenyl-N-(sulfonatooxy)methanimidothioate + D-glucose + H(+)
Cross-references: MetaCyc RXN-18218
Specific form of: a (Z)-alkenyl glucosinolate + H2O = a (Z)-N-(sulfonatooxy)alkenimidothioate + D-glucose + H(+) (RHEA:69224)
